# VPS41
Organism: Homo sapiens

Complexes listed under this subunit:
1. FTS-Vps41 complex: VPS41, AKTIP [CORUM; PMID 18799622]
2. Hook1-Vps41 complex: VPS41, HOOK1 [CORUM; PMID 18799622]
3. Hook2-Vps41 complex: VPS41, HOOK2 [CORUM; PMID 18799622]
4. Hook3-Vps41 complex: VPS41, HOOK3 [CORUM; PMID 18799622]